RHEA:76503: ferulate hydratase/lyase

Enzyme classification: EC 4.1.2.65, ferulate hydratase/lyase
Equation: 4-O-beta-D-glucosyl-trans-ferulate + H2O = 4-O-beta-D-glucosyl-vanillin + acetate
Participants:
- 4-O-beta-D-glucosyl-trans-ferulate [4-O-β-D-glucosyl-trans-ferulate]: CHEBI:141767; formula C16H19O9, charge -1; SMILES COc1cc(/C=C/C(=O)[O-])ccc1O[C@@H]1O[C@H](CO)[C@@H](O)[C@H](O)[C@H]1O
- H2O [water]: CHEBI:15377; formula H2O, charge 0; SMILES O
- 4-O-beta-D-glucosyl-vanillin [Glucovanillin]: CHEBI:179508; formula C14H18O8, charge 0; SMILES COc1cc(C=O)ccc1O[C@@H]1O[C@H](CO)[C@@H](O)[C@H](O)[C@H]1O
- acetate: CHEBI:30089; formula C2H3O2, charge -1; SMILES CC(=O)[O-]
Reaction SMILES (left to right): COC1=CC(/C=C/C(=O)[O-])=CC=C1O[C@@H]1O[C@H](CO)[C@@H](O)[C@H](O)[C@H]1O.[H]O[H]>>COC1=C(O[C@@H]2O[C@H](CO)[C@@H](O)[C@H](O)[C@H]2O)C=CC(C=O)=C1.CC(=O)[O-]
Status: approved, chemically balanced.
Cross-references: MetaCyc RXN-24260
Comment: Multi-step reaction: RHEA:79443 and RHEA:79447

Enzymes curated in Swiss-Prot (2 proteins, 2 organisms):
- Glechoma hederacea (Ground-ivy): VAN, Vanillin synthase, chloroplastic (A0A068CNX1; physiological direction left-to-right; experimental; PMID:24941968)
- Vanilla planifolia (Vanilla): VAN, Vanillin synthase, chloroplastic (A0A0F7G352; physiological direction left-to-right; experimental; PMID:24941968, PMID:29186560)

Literature: PMID:24941968
